A KEGG ortholog group

Functional classification
KEGG Orthology (KO) > Brite Hierarchies > Protein families: genetic information processing > Chromosome and associated proteins
Chromosome and associated proteins > Prokaryotic type > Chromosome partitioning proteins > Inhibitors of FtsZ assembly

This ortholog is cell division initiation protein.
KEGG ortholog K04074
Symbol: divIVA

Genes in model organisms
Bacillus subtilis subsp. subtilis 168: divIVA

Cross-references
COG: COG3599

References
Cha JH and Stewart GC. The divIVA minicell locus of Bacillus subtilis. J Bacteriol 179:1671-83 (1997) PMID:9045828
